EC 3.2.1.72: xylan 1,3-beta-xylosidase (BRENDA)
Reaction: Hydrolysis of successive xylose residues from the non-reducing termini of (1->3)-beta-D-xylans
Class: Hydrolases > Glycosylases > Glycosidases, i.e. enzymes that hydrolyse O- and S-glycosyl compounds
Synonyms: 1,3-beta-D-xylan xylohydrolase, 1,3-beta-D-xylosidase, beta-1,3'-xylanase, beta-1,3-xylosidase A, exo-1,3-beta-xylosidase, exo-beta-1,3'-xylanase, xloA, xylosidase, exo-1,3-beta-
MetaCyc pathways: (1,3)-beta-D-xylan degradation

Protein:
- Chaetomium globosum, Chaetomium globosum A2, Thermomyces lanuginosus, Thermomyces lanuginosus SSBP [Fukui 1969, Singh 2000]
- xloA (A9ZND1); Vibrio sp., Vibrio sp. XY-214 [Umemoto 2008]

Natural substrates and products:
- beta-1,3-xylan + H2O -> ? (product: xylose + and small amounts of glucose); Chaetomium globosum, Chaetomium globosum A2 [Fukui 1969]

Substrates and products:
- alpha-naphthylacetate + H2O -> alpha-naphthol + acetate; Thermomyces lanuginosus [Singh 2000]
- beta -1,4-xylotetraose -> D-xylose (low activity); Vibrio sp., Vibrio sp. XY-214 [Umemoto 2008]
- beta-1,3-xylobiose + H2O -> D-xylose (complete hydrolysis); Vibrio sp., Vibrio sp. XY-214 [Umemoto 2008]
- beta-1,3-xylotetraose + H2O -> D-xylose (complete hydrolysis); Vibrio sp., Vibrio sp. XY-214 [Umemoto 2008]
- beta-1,3-xylotriose + H2O -> D-xylose (complete hydrolysis); Vibrio sp., Vibrio sp. XY-214 [Umemoto 2008]
- beta-1,4-xylobiose -> D-xylose (low activity); Vibrio sp. [Umemoto 2008]
- beta-1,4-xylotriose -> D-xylose (low activity); Vibrio sp., Vibrio sp. XY-214 [Umemoto 2008]
- p-nitrophenyl-beta-D-xylopyranose + H2O -> p-nitrophenol + D-xylopyranose (no activity on laminarioligosaccharides, beta-1,3-linked D-glucose units, beta-1,3-xylan, beta-1,4-xylan, carboxymethyl cellulose, laminaran, p-nitrophenyl-beta-D-xylopyranoside, p-nitrophenyl-beta-D-mannopyranoside, p-nitrophenyl-beta-D-mannopyranoside, p-nitrophenyl-beta-Dgalactopyranoside, p-nitrophenyl-beta-D-glucopyranoside, p-nitrophenyl-beta-D-glucopyranoside, p-nitrophenyl-beta-L-fucopyranoside, p-nitrophenyl-beta-L-arabinofuranoside, p-nitrophenyl-beta-L-arabinopyranoside, p-nitrophenyl-beta-D-glucuronide, and p-nitrophenyl-beta-D-cellobioside); Vibrio sp. [Umemoto 2008]

Inhibitors (-):
- Ag+ (more than 90% inhibition); Vibrio sp. [Umemoto 2008]
- Cu2+ (more than 90% inhibition); Vibrio sp. [Umemoto 2008]
- Hg2+ (more than 90% inhibition); Vibrio sp. [Umemoto 2008]
- Mn2+ (more than 90% inhibition); Vibrio sp. [Umemoto 2008]
- p-chloromercuribenzoic acid (more than 90% inhibition); Vibrio sp. [Umemoto 2008]
- Pb2+ (more than 90% inhibition); Vibrio sp. [Umemoto 2008]
- Zn2+ (more than 90% inhibition); Vibrio sp. [Umemoto 2008]

KM:
- 0.244 mM for p-nitrophenyl-beta-D-xylopyranoside; Vibrio sp. [Umemoto 2008]

Function:
- physiological function growth on corncobs (coarse) induces the highest titres of xylosidase and acetyl esterase; Thermomyces lanuginosus [Singh 2000]

Localisation:
- extracellular; Chaetomium globosum [Fukui 1969]

Source tissue:
- culture medium; Chaetomium globosum [Fukui 1969]

Subunits:
- tetramer (4 * 60000 gel filtration chromatography on a Superdex 200 HR 10/30 column); Vibrio sp. [Umemoto 2008]

Molecular weight:
- 60000 Da (SDS-PAGE); Vibrio sp. [Umemoto 2008]

pH optimum:
- 7 (with 2 mM p-nitrophenyl-beta-D-xylopyranoside at 37°C); Vibrio sp. [Umemoto 2008]

Temperature optimum:
- 35 °C; Vibrio sp. [Umemoto 2008]
- 60; Thermomyces lanuginosus [Singh 2000]

pH stability:
- 5.5 9 stable for 30 min; Thermomyces lanuginosus [Singh 2000]
- 6-9 (retaining more than 80% of the original activity after preincubation in the buffer at various pHs at 4°C for 12 h); Vibrio sp. [Umemoto 2008]

Cloning:
- expression in Escherichia coli; Vibrio sp. [Umemoto 2008]

Purification:
- wild type by DEAE-Toyopearl 650M and MonoQ 5/50 column chromatography, recombinant protein by HiTrap chelating HP column chromatography; Vibrio sp. [Umemoto 2008]

Names used:
- beta-1,3-xylosidase A (intracellular); Vibrio sp. [Umemoto 2008]
- xloA; Vibrio sp. [Umemoto 2008]

Temperature Stability [°C]:
- 50 30 min, stable up to; Thermomyces lanuginosus [Singh 2000]

pH Optimum:
- 6; Thermomyces lanuginosus [Singh 2000]

pH Range:
- 6 8 more than 90% of maximum activity; Thermomyces lanuginosus [Singh 2000]

References:
[Fukui 1969] Fukui, S.; Suzuki, T.; Kitahara, K.; Miwa, T. Studies on beta-1,3'-xylanase. I. Existence of a new enzyme, beta-1,3'-xylanase (1969), J. Gen. Appl. Microbiol., 6, 270-282.
[Umemoto 2008] Umemoto, Y.; Onishi, R.; Araki, T. Cloning of a novel gene encoding beta -1,3-xylosidase from a marine bacterium, Vibrio sp. strain XY-214, and characterization of the gene product (2008), Appl. Environ. Microbiol., 74, 305-308.
[Singh 2000] Singh, S.; Pillay, B.; Dilsook, V.; Prior, B.A. Production and properties of hemicellulases by a Thermomyces lanuginosus strain (2000), J. Appl. Microbiol., 88, 975-982 .